# Isopentenyl-diphosphate Delta-isomerase (idi, b2889, UniProt Q46822); also called IPP isomerase, IPP:DMAPP isomerase, Isopentenyl pyrophosphate isomerase

Organism: Escherichia coli K-12 MG1655
EC: 5.3.3.2
Location: Cytoplasm
General function: Involved in isopentenyl-diphosphate delta-isomerase activity
Specific function: Catalyzes the 1,3-allylic rearrangement of the homoallylic substrate isopentenyl (IPP) to its highly electrophilic allylic isomer, dimethylallyl diphosphate (DMAPP)

## Reactions
Isopentenyl pyrophosphate <=> Dimethylallylpyrophosphate

## Pathways
Secondary metabolites: isoprenoid biosynthesis (nonmevalonate pathway) (PW000975); Secondary metabolites: methylerythritol phosphate and polyisoprenoid biosynthesis (PW000958)

## Metabolites
Dimethylallylpyrophosphate; Isopentenyl pyrophosphate

## Gene Ontology
Function: catalytic activity; hydrolase activity; intramolecular oxidoreductase activity; intramolecular oxidoreductase activity, transposing C=C bonds; isomerase activity; isopentenyl-diphosphate delta-isomerase activity
Process: cellular lipid metabolic process; isoprenoid biosynthetic process; isoprenoid metabolic process; lipid metabolic process; metabolic process; primary metabolic process

## References
PMID 9278503, PMID 11698677, PMID 16617181, PMID 11285217, PMID 10419945, PMID 16738553, PMID 9603997, PMID 10099534, PMID 12540835, PMID 12630859, PMID 14696183, PMID 15643873